Organism: Pseudomonas aeruginosa PAO1
General function: Involved in amino acid binding
Specific function: ATP + L-aspartate = ADP + 4-phospho-L- aspartate

## Reactions
L-Aspartic acid + Adenosine triphosphate => Adenosine diphosphate + L-Aspartyl-4-phosphate + ADP

## Metabolites
Adenosine triphosphate; ADP; L-Aspartic acid; L-Aspartyl-4-phosphate

## Gene Ontology
Function: amino acid binding; aspartate kinase activity; binding; carboxylic acid binding; catalytic activity; phosphotransferase activity, carboxyl group as acceptor; transferase activity; transferase activity, transferring phosphorus-containing groups
Process: biosynthetic process; cellular amino acid and derivative metabolic process; cellular amino acid biosynthetic process; cellular amino acid metabolic process; cellular metabolic process; metabolic process

Protein: Lysine-sensitive aspartokinase 3 (lysC, PA0904); also called Aspartate kinase III, AKIII, Lysine-sensitive aspartokinase III